MetaCyc pathway class: Lactaldehyde Degradation

ModelSEED biochemistry holds 4 reactions in this class.

Broader classes: Aldehyde Degradation; Degradation/Utilization/Assimilation

Pathways whose reactions all fall in this class (2):
- L-lactaldehyde degradation (aerobic) (3 reactions)
- L-lactaldehyde degradation (anaerobic) (1 reactions)